Class: enzyme

Members:
1. Carnosine dipeptidase 1 (metallopeptidase M20 family): CNDP1 (carnosine dipeptidase 1)
2. Carnosine dipeptidase 2: CNDP2 (carnosine dipeptidase 2)

Target family: M20: Carnosine dipeptidase